Organism: Homo sapiens

## Subunits
Hepatocyte nuclear factor 4-alpha (HNF4A, UniProt P41235). Transcriptionally controlled transcription factor. Binds to DNA sites required for the transcription of alpha 1-antitrypsin, apolipoprotein CIII, transthyretin genes and HNF1-alpha. May be essential for development of the liver, kidney and intestine.
Activated RNA polymerase II transcriptional coactivator p15 (SUB1, UniProt P53999). General coactivator that functions cooperatively with TAFs and mediates functional interactions between upstream activators and the general transcriptional machinery. May be involved in stabilizing the multiprotein transcription complex. Binds single-stranded DNA. Also binds, in vitro, non-specifically to double-stranded DNA (ds DNA).

Enzyme or complex: HNF4A-SUB1 complex